cholan-2,3,24-tryl-2,3,24-trisulfate
Mus musculus, Comparative Toxicogenomics Database, MeSH C561233

Interactions in context:
- [cholan-2,3,24-tryl-2,3,24-trisulfate binds to and results in increased activity of NR1I2 protein] inhibits the reaction [Trinitrobenzenesulfonic Acid results in increased expression of CCL3 protein] (PMID 21599020)
- cholan-2,3,24-tryl-2,3,24-trisulfate inhibits the reaction [Trinitrobenzenesulfonic Acid results in increased expression of CCL3 protein] (PMID 21599020)
- [cholan-2,3,24-tryl-2,3,24-trisulfate co-treated with Trinitrobenzenesulfonic Acid] results in increased expression of CYP3A11 mRNA (PMID 21599020)
- [cholan-2,3,24-tryl-2,3,24-trisulfate binds to and results in increased activity of NR1I2 protein] inhibits the reaction [Trinitrobenzenesulfonic Acid results in increased expression of IFNG protein] (PMID 21599020)
- cholan-2,3,24-tryl-2,3,24-trisulfate inhibits the reaction [Trinitrobenzenesulfonic Acid results in increased expression of IFNG protein] (PMID 21599020)
- [cholan-2,3,24-tryl-2,3,24-trisulfate co-treated with Trinitrobenzenesulfonic Acid] results in increased expression of IL10 protein (PMID 21599020)
- cholan-2,3,24-tryl-2,3,24-trisulfate inhibits the reaction [Lipopolysaccharides results in increased expression of IL1B mRNA] (PMID 21141967)
- [cholan-2,3,24-tryl-2,3,24-trisulfate binds to and results in increased activity of NR1I2 protein] inhibits the reaction [Trinitrobenzenesulfonic Acid results in increased expression of MPO protein] (PMID 21599020)
- cholan-2,3,24-tryl-2,3,24-trisulfate inhibits the reaction [Trinitrobenzenesulfonic Acid results in increased expression of MPO protein] (PMID 21599020)
- [cholan-2,3,24-tryl-2,3,24-trisulfate binds to and results in increased activity of NR1I2 protein] inhibits the reaction [Trinitrobenzenesulfonic Acid results in increased expression of TNF protein] (PMID 21599020)
- cholan-2,3,24-tryl-2,3,24-trisulfate inhibits the reaction [Trinitrobenzenesulfonic Acid results in increased expression of TNF protein] (PMID 21599020)
